Reaction: H2O + dIMP <-> Phosphate + Deoxyinosine (SABIO-RK)

Escherichia coli: 5'-nucleotidase (EC 3.1.3.5).
  - dIMP + H2O => Phosphate + Deoxyinosine; rate law Michaelis-Menten; pH 8, 37 °C; kcat/Km(dIMP) 1.41e+04 M^-1 s^-1, concentration(dIMP) 5e-06 to 0.002 M, Km(dIMP) 1.7e-05 ± 1e-06 M, concentration(unknown compound) 0.00125 to 0.01 mg/ml, concentration(Co2+) 0.0005 M, kcat 0.24 ± 0.01 s^-1, Vmax 9.333e-06 ± 1.667e-07 mol s^-1 g^-1
Homo sapiens: nucleotidase (EC 3.1.3.31).
  - dIMP + H2O => Phosphate + Deoxyinosine; pH 5, 37 °C; Vmax 9.317e-07 mol s^-1 g^-1, Km(dIMP) 0.000372 M, concentration(unknown compound) 0.04 mg/ml, concentration(dIMP) 0 to 0.001 M
Homo sapiens: nucleotidase (EC 3.1.3.31), NT5C (Q8TCD5). Source: Nucleotidase activities of human peripheral lymphocytes (PMID 2994675).
  - H2O + dIMP => Deoxyinosine + Phosphate; tissue peripheral blood lymphocyte; activated by Mg2+; pH 6, 37 °C; Km(dIMP) 0.00035 M, concentration(dIMP) 0 to 0.001 M, concentration(unknown compound) 0.04 mg/ml, concentration(Mg2+) 0.02 M, Vmax 1.063e-06 mol s^-1 g^-1
Homo sapiens: 5'-nucleotidase (EC 3.1.3.5).
  - H2O + dIMP => Phosphate + Deoxyinosine; rate law Michaelis-Menten; pH 6.5, 37 °C; Vmax 2.467e-05 mol s^-1 g^-1, concentration(Mg2+) 0.05 M, Km(dIMP) 0.00062 M, concentration(dIMP) 0.0001 to 0.009 M
Homo sapiens: 5'-nucleotidase (EC 3.1.3.5). Source: Human placental cytoplasmic 5'-nucleotidase. Kinetic properties and inhibition (PMID 3001058).
  - H2O + dIMP => Phosphate + Deoxyinosine; tissue placenta; rate law Michaelis-Menten; pH 7.4, 37 °C; Vmax 0.0001 mol s^-1 g^-1, Km(dIMP) 5.7e-05 M, concentration(unknown compound) 0.001 to 0.0167 mg/ml, concentration(dIMP) 5e-06 to 0.0001 M
Rattus norvegicus: 5'-nucleotidase (EC 3.1.3.5).
  - H2O + dIMP => Deoxyinosine + Phosphate; rate law Michaelis-Menten; pH 6.5, 37 °C; Vmax 0.0003867 mol s^-1 g^-1, concentration(Na+) 0.5 M, Km(dIMP) 0.0007 M, concentration(Mg2+) 0.05 M